Automatic matches of the figure's words to Homo sapiens gene names (unchecked): EGF, TGFA, HBEGF, GRB2

Caption: EGFR signaling pathway. Ligands bind to EGFR and stimulate dimerization of the receptor. RAS is, in turn, activated, stimulating both the PI3K–AKT and RAF–MEK–MAPK pathways, resulting in cell proliferation, survival, and invasion.Abbreviations: EGFR, epidermal growth factor receptor; GRB2, growth factor receptor-bound protein 2; HB-EGF, heparin-binding EGF-like growth factor; MAPK, mitogen-activated protein kinase; MEK, MAPK/extracellular signal–related kinase kinase; PI3K, phosphatidylinositol-3-kinase; SOS, son of sevenless; TGF-α, transforming growth factor α.Reprinted from Raponi M, Winkler H, Dracopoli NC. KRAS mutations predict response to EGFR inhibitors. Curr Opin Pharmacol 2008;8:413–418, copyright 2008, with permission from Elsevier.
Paper: Predicting Response to EGFR Inhibitors in Metastatic Colorectal Cancer: Current Practice and Future Directions. Veena Shankaran, et al. Oncologist. 2010 Feb;15(2):157-167. PMC3227936, Figure 1
Pathway figure: EGFR signaling pathway
